Regulon: HypR regulon
Organism: Agrobacterium tumefaciens str. C58 (Cereon)
Source: RegPrecise 3
Regulator type: Transcription factor
Regulation mode: activator (repressor)
Size: 10 genes in 4 operons
Method: comparative genomics reconstruction; positions are relative to the first gene's start codon
Biological process: Proline and 4-hydrohyproline utilization
Effector: Proline
Regulator family: GntR/Others
Regulator locus tag: Atu4674
Regulog: HypR - Rhizobiales

Regulated operons:
- hypS. Sites: ATGAGTATACAAAA at -232 (score 4.2); CTTTGTATACTTTA at -52 (score 3.5); TTATGTATTCAAAA at -41 (score 3.7). Genes: hypS (Atu4676): Putative L-lactate/Malate dehydrogenase.
- hypM-hypN-hypP-hypQ-hypO-hypX-hypY. Site: TTTTGTATACTCAT at -100 (score 4.2). Genes: hypM (Atu4678): Predicted hydroxyproline ABC transporter, substrate-binding protein; hypN (Atu4679): Predicted hydroxyproline ABC transporter, permease protein; hypP (Atu4680): Predicted hydroxyproline ABC transporter, permease protein; hypQ (Atu4681): Predicted hydroxyproline ABC transporter, ATP-binding protein; hypO (Atu4682): D-amino acid dehydrogenase (EC 1.4.99.1) family protein in hydroxy-L-proline catabolic cluster; hypX (Atu4683): Putative citrate/isocitrate isomerase or aconitase ## predicted from clustering to proline racemase; hypY (Atu4684): Proline racemase /4-hydroxyproline epimerase (EC 5.1.1.8), possible pseudogene, inactive.
- hypR. Site: TTATGTCGACAAGA at -25 (score 4.7). Genes: hypR (Atu4674): Predicted regulator for proline and hydrohyproline utilization, GntR family.
- hypD. Site: TCTTGTCGACAAAT at -99 (score 5.1). Genes: hypD (Atu4675): 1-pyrroline-4-hydroxy-2-carboxylate deaminase (EC 3.5.4.22) # predicted.
